Ligand: Myristic acid
Organism: Mus musculus

Receptors in cell-cell communication lists:
1. Ffar1 (Free fatty acid receptor 1): listed by MEBOCOST; metabolite receptor
2. Ffar4 (Free fatty acid receptor 4): listed by MEBOCOST; metabolite receptor
3. Slc27a2 (Long-chain fatty acid transport protein 2): listed by MEBOCOST; metabolite transporter